Module M40: regulation of transcription, DNA-templated
Escherichia coli str. K-12 substr. MG1655, Abasy Atlas

Enriched processes: regulation of transcription, DNA-templated (GO:0006355, q = 2.6e-02); phage shock (GO:0009271, q = 6.6e-07)
Method: natural decomposition of the regulatory network into locally independent modules

Genes:
- pspA: regulatory protein for the phage shock protein operon
- pspB: stimulates PspC-mediated transcriptional activation of the psp operon; antitoxin of a PspC-PspB toxin-antitoxin pair
- pspC: PspC transcriptional regulator; toxin of a PspC-PspB toxin-antitoxin pair
- pspD: peripheral inner membrane phage-shock protein
- pspE: thiosulfate sulfurtransferase
- pspF: PspF transcriptional dual regulator
- pspG: phage shock protein G
- pspH
